Reaction: NAD(P) + Aldehydes + H2O = NAD(P)H + Carboxylates
Not balanced or not checked.
Compounds:
- NAD(P) (MNXM137; metacycM:NAD-P-OR-NOP), C21H25N7O14P2*, charge -1, SMILES [*]O[C@@H]1[C@H](O)[C@@H](COP(=O)([O-])OP(=O)([O-])OC[C@H]2O[C@@H]([N+]3=CC=CC(C(N)=O)=C3)[C@H](O)[C@@H]2O)O[C@H]1N1C=NC2=C(N)N=CN=C21
- Aldehydes (MNXM491164; seedM:cpd22319), CHO*, charge 0, SMILES [*]C([H])=O
- H2O (WATER; mnx:WATER), H2O, charge 0, SMILES [H]O[H]
- NAD(P)H (MNXM162231; metacycM:NADH-P-OR-NOP), C21H26N7O14P2*, charge -2, SMILES [*]O[C@@H]1[C@H](O)[C@@H](COP(=O)([O-])OP(=O)([O-])OC[C@H]2O[C@@H](N3C=CCC(C(N)=O)=C3)[C@H](O)[C@@H]2O)O[C@H]1N1C=NC2=C1N=CN=C2N
- Carboxylates (MNXM496984; seedM:cpd26675), CHO2*, charge 0, SMILES [*]C(=O)O[H]

The same reaction in each source database:
- ModelSEED: H2O + Aldehydes + NAD-P-OR-NOP = 2 H+ + Carboxylates + NADH-P-OR-NOP

Names: aldehyde dehydrogenase [NAD(P)+]; ALDEHYDE-DEHYDROGENASE-NADORNOP+-RXN.c; ALDH; aldehyde:NAD(P)+ oxidoreductase; aldehyde dehydrogenase [NAD(P)(+)]
EC numbers: 1.2.1.5 (aldehyde dehydrogenase [NAD(P)(+)])
Source identifiers: ModelSEED rxn19110
MetaNetX MNXR175281
